pseudocumene
Mus musculus, Comparative Toxicogenomics Database, MeSH C010313

Interactions in context:
- [S-8 fuel co-treated with Benzene co-treated with Toluene co-treated with ethylbenzene co-treated with Xylenes co-treated with pseudocumene co-treated with Naphthalenes co-treated with phenylcyclohexane] results in increased expression of PTGS2 mRNA (PMID 17890764)
